hsa-miR-187-5p
Homo sapiens, DIANA-TarBase

Experimentally supported targets (80):
- AGPAT1 (1-acylglycerol-3-phosphate O-acyltransferase 1)
- ANKRD37 (ankyrin repeat domain 37)
- ANP32B (acidic nuclear phosphoprotein 32 family member B)
- ASH1L (ASH1 like histone lysine methyltransferase)
- ATL3 (atlastin GTPase 3)
- BDP1 (BDP1 general transcription factor IIIB subunit)
- CANX (calnexin)
- CDV3 (CDV3 homolog)
- CEP57 (centrosomal protein 57)
- CLTA (clathrin light chain A)
- CTNNB1 (catenin beta 1)
- CTTNBP2NL (CTTNBP2 N-terminal like)
- DCAF7 (DDB1 and CUL4 associated factor 7)
- DDR2 (discoidin domain receptor tyrosine kinase 2)
- DENND5B (DENN domain containing 5B)
- DPY19L1 (dpy-19 like C-mannosyltransferase 1)
- DSTN (destrin, actin depolymerizing factor)
- ECPAS (Ecm29 proteasome adaptor and scaffold)
- ETS1 (ETS proto-oncogene 1, transcription factor)
- FBLN7 (fibulin 7)
- FOXP1 (forkhead box P1)
- GTF2A2 (general transcription factor IIA subunit 2)
- HDGF (heparin binding growth factor)
- HEG1 (heart development protein with EGF like domains 1)
- HMGB2 (high mobility group box 2)
- IGF1R (insulin like growth factor 1 receptor)
- IPO8 (importin 8)
- ITGA2 (integrin subunit alpha 2)
- KIF1B (kinesin family member 1B)
- KIFC1 (kinesin family member C1)
- LBR (lamin B receptor)
- MAP3K4 (mitogen-activated protein kinase kinase kinase 4)
- MAPRE1 (microtubule associated protein RP/EB family member 1)
- MED28 (mediator complex subunit 28)
- MRTFB (myocardin related transcription factor B)
- MSL1 (MSL complex subunit 1)
- NAA60 (N-alpha-acetyltransferase 60, NatF catalytic subunit)
- NCAPG2 (non-SMC condensin II complex subunit G2)
- NUP43 (nucleoporin 43)
- PDGFA (platelet derived growth factor subunit A)
- PHC2 (polyhomeotic homolog 2)
- PHC3 (polyhomeotic homolog 3)
- PHLPP1 (PH domain and leucine rich repeat protein phosphatase 1)
- PIGF (phosphatidylinositol glycan anchor biosynthesis class F)
- PPP2CB (protein phosphatase 2 catalytic subunit beta)
- PRRC1 (proline rich coiled-coil 1)
- PSAP (prosaposin)
- PSIP1 (PC4 and SRSF1 interacting protein 1)
- PTPN3 (protein tyrosine phosphatase non-receptor type 3)
- PURB (purine rich element binding protein B)
- QNG1 (Q-nucleotide N-glycosylase 1)
- RAB5B (RAB5B, member RAS oncogene family)
- RB1 (RB transcriptional corepressor 1)
- RBBP7 (RB binding protein 7, chromatin remodeling factor)
- RCAN3 (regulator of calcineurin 3)
- RGS4 (regulator of G protein signaling 4)
- RNF44 (ring finger protein 44)
- RPL3 (ribosomal protein L3)
- SDCBP (syndecan binding protein)
- SEC62 (SEC62 preprotein translocation factor)
- SERINC3 (serine incorporator 3)
- SIAH1 (siah E3 ubiquitin protein ligase 1)
- SLC6A17 (solute carrier family 6 member 17)
- SPATS2L (spermatogenesis associated serine rich 2 like)
- SQSTM1 (sequestosome 1)
- TCF7L2 (transcription factor 7 like 2)
- TENM4 (teneurin transmembrane protein 4)
- TGFBR1 (transforming growth factor beta receptor 1)
- TMEM165 (transmembrane protein 165)
- TMEM181 (transmembrane protein 181)
- TMEM245 (transmembrane protein 245)
- UBE2O (ubiquitin conjugating enzyme E2 O)
- UHMK1 (U2AF homology motif kinase 1)
- VAMP3 (vesicle associated membrane protein 3)
- VTI1B (vesicle transport through interaction with t-SNAREs 1B)
- WNT5A (Wnt family member 5A)
- YAP1 (Yes1 associated transcriptional regulator)
- ZBTB43 (zinc finger and BTB domain containing 43)
- ZFHX3 (zinc finger homeobox 3)
- ZYX (zyxin)
